TKL2 (SGD:S000000321)
GO-CAM causal activity model. Organism: Saccharomyces cerevisiae S288C.

Annotated activities:
- TKL2 acts in pentose-phosphate shunt [PMID 7916691]
- TKL2 has transketolase activity [PMID 7916691]
Other statements:
- TKL2 (located in cytoplasm) [PMID 14562095]
- TKL2 (located in nucleus) [PMID 14562095]